trans-4-Carboxymethylenebut-2-en-4-olide (cpd09317) in ModelSEED biochemistry

formula C6H3O4, charge -1, mass 139.0; SMILES O=C([O-])/C=C1\C=CC(=O)O1; InChIKey AYFXPGXAZMFWNH-ONEGZZNKSA-M

Synonyms: 2-trans-dienelactone; trans-4-carboxymethylenebut-2-en-1,4-olide; trans-dienelactone

KEGG C12838; MetaCyc CPD-10608

Formed in:
- 2-Chloro-cis,cis-muconate <=> Cl- + trans-4-Carboxymethylenebut-2-en-4-olide (rxn07169, EC 5.5.1.7)
- (+)-5-chloromuconolactone <=> H+ + Cl- + trans-4-Carboxymethylenebut-2-en-4-olide (rxn25915)
Consumed in:
- H2O + trans-4-Carboxymethylenebut-2-en-4-olide <=> H+ + Maleylacetate (rxn04653, EC 3.1.1.45)
- trans-4-Carboxymethylenebut-2-en-4-olide => 2-Chloro-cis,cis-muconate (rxn04655, EC 5.5.1.7)
- H2O + trans-4-Carboxymethylenebut-2-en-4-olide => ADP + Maleylacetate (rxn31716, EC 3.1.1.45)